8-dibenzothiophen-4-yl-2-morpholin-4-yl-chromen-4-one
Mus musculus, Comparative Toxicogenomics Database, MeSH C499693

Interactions in context:
- 8-dibenzothiophen-4-yl-2-morpholin-4-yl-chromen-4-one promotes the reaction [[Glucose co-treated with Bupivacaine] results in increased expression of BAX protein] (PMID 31672611)
- 8-dibenzothiophen-4-yl-2-morpholin-4-yl-chromen-4-one promotes the reaction [[Glucose co-treated with Bupivacaine] results in decreased expression of BCL2 protein] (PMID 31672611)
- 8-dibenzothiophen-4-yl-2-morpholin-4-yl-chromen-4-one inhibits the reaction [[Glucose co-treated with Bupivacaine] results in increased expression of XRCC6 protein] (PMID 31672611)

Effects on cell and tissue processes:
- 8-dibenzothiophen-4-yl-2-morpholin-4-yl-chromen-4-one promotes the reaction [[Glucose results in increased susceptibility to Bupivacaine] which results in increased apoptotic process], in Ganglia, Spinal, Neurons, Cells, Cultured, Cell Nucleus (PMID 31672611)
- 8-dibenzothiophen-4-yl-2-morpholin-4-yl-chromen-4-one promotes the reaction [Glucose promotes the reaction [Bupivacaine results in decreased cellular metabolic process]], in Ganglia, Spinal, Neurons, Cells, Cultured (PMID 31672611)
- 8-dibenzothiophen-4-yl-2-morpholin-4-yl-chromen-4-one promotes the reaction [Glucose promotes the reaction [Bupivacaine results in increased cellular response to DNA damage stimulus]], in Ganglia, Spinal, Neurons, Cells, Cultured, Cell Nucleus (PMID 31672611)
